B3GNT7 (Homo sapiens): relations recorded in Comparative Toxicogenomics Database
Gene-to-gene relations here were derived automatically, often by joining two papers through a shared chemical. They need not mean that one gene acts on the other.

B3GNT7 has its expression controlled by NOG [PMID 27188386].
B3GNT7 is affected by CGP 52608 [PMID 28238834]; Copper [PMID 20971185]; N(alpha)-methyl-L-tryptophan [PMID 31054353]; acrylamide [PMID 32763439]; aflatoxin B1 [PMID 30157460]; all-trans-retinoic acid [PMID 23830798]; aristolochic acid A [PMID 33212167]; benzo[a]pyrene [PMID 27901495]; bisphenol A [PMID 31601247]; cisplatin [PMID 27594783]; dorsomorphin [PMID 27188386]; doxorubicin [PMID 29803840]; entinostat [PMID 26272509, 27188386]; formaldehyde [PMID 28937961]; niclosamide [PMID 36318118]; panobinostat [PMID 26272509, 27188386]; sodium arsenite [PMID 34032870]; valproic acid [PMID 23179753, 24935251, 25979313, 26272509, 27188386, 29154799].
B3GNT7 is in a complex with RORA.